Organism: Bacillus subtilis 168
Source: SubtiWiki

Genes in order:
1. rplU (BSU_27960): ribosomal protein L21 (bL21)
2. prp (BSU_27950): ribosomal protein L27 cysteine protease
3. rpmA (BSU_27940): ribosomal protein L27 (bL27)

Negative regulation: stringent response

Operon: rplU to rpmA operon
